2,4,5,2',4',5'-hexachlorobiphenyl (part 6 of 20)
Mus musculus, Comparative Toxicogenomics Database, MeSH C014024

- [2,4,4'-trichlorobiphenyl co-treated with 2,5,2',5'-tetrachlorobiphenyl co-treated with 2,4,5,2',5'-pentachlorobiphenyl co-treated with 2,2',3',4,4',5-hexachlorobiphenyl co-treated with 2,4,5,2',4',5'-hexachlorobiphenyl co-treated with PCB 180] results in decreased expression of DDT mRNA (PMID 25510870)
- [2,4,4'-trichlorobiphenyl co-treated with 2,5,2',5'-tetrachlorobiphenyl co-treated with 2,4,5,2',5'-pentachlorobiphenyl co-treated with 2,2',3',4,4',5-hexachlorobiphenyl co-treated with 2,4,5,2',4',5'-hexachlorobiphenyl co-treated with PCB 180] results in increased expression of DEFA-RS4 mRNA (PMID 25510870)
- [2,4,4'-trichlorobiphenyl co-treated with 2,5,2',5'-tetrachlorobiphenyl co-treated with 2,4,5,2',5'-pentachlorobiphenyl co-treated with 2,2',3',4,4',5-hexachlorobiphenyl co-treated with 2,4,5,2',4',5'-hexachlorobiphenyl co-treated with PCB 180] results in decreased expression of DEFB10 mRNA (PMID 25510870)
- [2,4,4'-trichlorobiphenyl co-treated with 2,5,2',5'-tetrachlorobiphenyl co-treated with 2,4,5,2',5'-pentachlorobiphenyl co-treated with 2,2',3',4,4',5-hexachlorobiphenyl co-treated with 2,4,5,2',4',5'-hexachlorobiphenyl co-treated with PCB 180] results in decreased expression of DEFB11 mRNA (PMID 25510870)
- [2,4,4'-trichlorobiphenyl co-treated with 2,5,2',5'-tetrachlorobiphenyl co-treated with 2,4,5,2',5'-pentachlorobiphenyl co-treated with 2,2',3',4,4',5-hexachlorobiphenyl co-treated with 2,4,5,2',4',5'-hexachlorobiphenyl co-treated with PCB 180] results in decreased expression of DEFB14 mRNA (PMID 25510870)
- [2,4,4'-trichlorobiphenyl co-treated with 2,5,2',5'-tetrachlorobiphenyl co-treated with 2,4,5,2',5'-pentachlorobiphenyl co-treated with 2,2',3',4,4',5-hexachlorobiphenyl co-treated with 2,4,5,2',4',5'-hexachlorobiphenyl co-treated with PCB 180] results in decreased expression of DEFB37 mRNA (PMID 25510870)
- [2,4,4'-trichlorobiphenyl co-treated with 2,5,2',5'-tetrachlorobiphenyl co-treated with 2,4,5,2',5'-pentachlorobiphenyl co-treated with 2,2',3',4,4',5-hexachlorobiphenyl co-treated with 2,4,5,2',4',5'-hexachlorobiphenyl co-treated with PCB 180] results in decreased expression of DEFB41 mRNA (PMID 25510870)
- [2,4,4'-trichlorobiphenyl co-treated with 2,5,2',5'-tetrachlorobiphenyl co-treated with 2,4,5,2',5'-pentachlorobiphenyl co-treated with 2,2',3',4,4',5-hexachlorobiphenyl co-treated with 2,4,5,2',4',5'-hexachlorobiphenyl co-treated with PCB 180] results in increased expression of DEPDC1A mRNA (PMID 25510870)
- [2,4,4'-trichlorobiphenyl co-treated with 2,5,2',5'-tetrachlorobiphenyl co-treated with 2,4,5,2',5'-pentachlorobiphenyl co-treated with 2,2',3',4,4',5-hexachlorobiphenyl co-treated with 2,4,5,2',4',5'-hexachlorobiphenyl co-treated with PCB 180] results in decreased expression of DEUP1 mRNA (PMID 25510870)
- 2,4,5,2',4',5'-hexachlorobiphenyl promotes the reaction [Tetrachlorodibenzodioxin results in decreased expression of DEXI mRNA] (PMID 21851831)
- Tetrachlorodibenzodioxin promotes the reaction [2,4,5,2',4',5'-hexachlorobiphenyl results in decreased expression of DEXI mRNA] (PMID 21851831)
- [Tetrachlorodibenzodioxin co-treated with bisphenol A co-treated with 2,4,5,2',4',5'-hexachlorobiphenyl co-treated with Diethylhexyl Phthalate] inhibits the reaction [Dietary Fats results in increased expression of DGAT2 mRNA] (PMID 23756648)
- [2,4,4'-trichlorobiphenyl co-treated with 2,5,2',5'-tetrachlorobiphenyl co-treated with 2,4,5,2',5'-pentachlorobiphenyl co-treated with 2,2',3',4,4',5-hexachlorobiphenyl co-treated with 2,4,5,2',4',5'-hexachlorobiphenyl co-treated with PCB 180] results in decreased expression of DGKG mRNA (PMID 25510870)
- [Tetrachlorodibenzodioxin co-treated with 2,4,5,2',4',5'-hexachlorobiphenyl co-treated with Diethylhexyl Phthalate co-treated with bisphenol A] results in decreased expression of DHCR7 mRNA (PMID 28433925)
- [2,4,4'-trichlorobiphenyl co-treated with 2,5,2',5'-tetrachlorobiphenyl co-treated with 2,4,5,2',5'-pentachlorobiphenyl co-treated with 2,2',3',4,4',5-hexachlorobiphenyl co-treated with 2,4,5,2',4',5'-hexachlorobiphenyl co-treated with PCB 180] results in decreased expression of DIP2B mRNA (PMID 25510870)
- [2,4,4'-trichlorobiphenyl co-treated with 2,5,2',5'-tetrachlorobiphenyl co-treated with 2,4,5,2',5'-pentachlorobiphenyl co-treated with 2,2',3',4,4',5-hexachlorobiphenyl co-treated with 2,4,5,2',4',5'-hexachlorobiphenyl co-treated with PCB 180] results in decreased expression of DIRAS2 mRNA (PMID 25510870)
- [2,4,4'-trichlorobiphenyl co-treated with 2,5,2',5'-tetrachlorobiphenyl co-treated with 2,4,5,2',5'-pentachlorobiphenyl co-treated with 2,2',3',4,4',5-hexachlorobiphenyl co-treated with 2,4,5,2',4',5'-hexachlorobiphenyl co-treated with PCB 180] results in increased expression of DISC1 mRNA (PMID 25510870)
- [2,4,4'-trichlorobiphenyl co-treated with 2,5,2',5'-tetrachlorobiphenyl co-treated with 2,4,5,2',5'-pentachlorobiphenyl co-treated with 2,2',3',4,4',5-hexachlorobiphenyl co-treated with 2,4,5,2',4',5'-hexachlorobiphenyl co-treated with PCB 180] results in decreased expression of DISP2 mRNA (PMID 25510870)
- [2,4,4'-trichlorobiphenyl co-treated with 2,5,2',5'-tetrachlorobiphenyl co-treated with 2,4,5,2',5'-pentachlorobiphenyl co-treated with 2,2',3',4,4',5-hexachlorobiphenyl co-treated with 2,4,5,2',4',5'-hexachlorobiphenyl co-treated with PCB 180] results in decreased expression of DKK4 mRNA (PMID 25510870)
- [2,4,4'-trichlorobiphenyl co-treated with 2,5,2',5'-tetrachlorobiphenyl co-treated with 2,4,5,2',5'-pentachlorobiphenyl co-treated with 2,2',3',4,4',5-hexachlorobiphenyl co-treated with 2,4,5,2',4',5'-hexachlorobiphenyl co-treated with PCB 180] results in increased expression of DLEU2 mRNA (PMID 25510870)
- [2,4,4'-trichlorobiphenyl co-treated with 2,5,2',5'-tetrachlorobiphenyl co-treated with 2,4,5,2',5'-pentachlorobiphenyl co-treated with 2,2',3',4,4',5-hexachlorobiphenyl co-treated with 2,4,5,2',4',5'-hexachlorobiphenyl co-treated with PCB 180] results in decreased expression of DLEU7 mRNA (PMID 25510870)
- [2,4,4'-trichlorobiphenyl co-treated with 2,5,2',5'-tetrachlorobiphenyl co-treated with 2,4,5,2',5'-pentachlorobiphenyl co-treated with 2,2',3',4,4',5-hexachlorobiphenyl co-treated with 2,4,5,2',4',5'-hexachlorobiphenyl co-treated with PCB 180] results in decreased expression of DLG2 mRNA (PMID 25510870)
- [2,4,4'-trichlorobiphenyl co-treated with 2,5,2',5'-tetrachlorobiphenyl co-treated with 2,4,5,2',5'-pentachlorobiphenyl co-treated with 2,2',3',4,4',5-hexachlorobiphenyl co-treated with 2,4,5,2',4',5'-hexachlorobiphenyl co-treated with PCB 180] results in increased expression of DLGAP5 mRNA (PMID 25510870)
- [2,4,4'-trichlorobiphenyl co-treated with 2,5,2',5'-tetrachlorobiphenyl co-treated with 2,4,5,2',5'-pentachlorobiphenyl co-treated with 2,2',3',4,4',5-hexachlorobiphenyl co-treated with 2,4,5,2',4',5'-hexachlorobiphenyl co-treated with PCB 180] results in decreased expression of DMD mRNA (PMID 25510870)
- [2,4,4'-trichlorobiphenyl co-treated with 2,5,2',5'-tetrachlorobiphenyl co-treated with 2,4,5,2',5'-pentachlorobiphenyl co-treated with 2,2',3',4,4',5-hexachlorobiphenyl co-treated with 2,4,5,2',4',5'-hexachlorobiphenyl co-treated with PCB 180] results in decreased expression of DMRTC1B mRNA (PMID 25510870)
- [2,4,4'-trichlorobiphenyl co-treated with 2,5,2',5'-tetrachlorobiphenyl co-treated with 2,4,5,2',5'-pentachlorobiphenyl co-treated with 2,2',3',4,4',5-hexachlorobiphenyl co-treated with 2,4,5,2',4',5'-hexachlorobiphenyl co-treated with PCB 180] results in decreased expression of DNAH8 mRNA (PMID 25510870)
- [2,4,4'-trichlorobiphenyl co-treated with 2,5,2',5'-tetrachlorobiphenyl co-treated with 2,4,5,2',5'-pentachlorobiphenyl co-treated with 2,2',3',4,4',5-hexachlorobiphenyl co-treated with 2,4,5,2',4',5'-hexachlorobiphenyl co-treated with PCB 180] results in decreased expression of DNAJC27 mRNA (PMID 25510870)
- [2,4,4'-trichlorobiphenyl co-treated with 2,5,2',5'-tetrachlorobiphenyl co-treated with 2,4,5,2',5'-pentachlorobiphenyl co-treated with 2,2',3',4,4',5-hexachlorobiphenyl co-treated with 2,4,5,2',4',5'-hexachlorobiphenyl co-treated with PCB 180] results in decreased expression of DNAJC6 mRNA (PMID 25510870)
- [2,4,4'-trichlorobiphenyl co-treated with 2,5,2',5'-tetrachlorobiphenyl co-treated with 2,4,5,2',5'-pentachlorobiphenyl co-treated with 2,2',3',4,4',5-hexachlorobiphenyl co-treated with 2,4,5,2',4',5'-hexachlorobiphenyl co-treated with PCB 180] results in decreased expression of DNASE2B mRNA (PMID 25510870)
- [2,4,4'-trichlorobiphenyl co-treated with 2,5,2',5'-tetrachlorobiphenyl co-treated with 2,4,5,2',5'-pentachlorobiphenyl co-treated with 2,2',3',4,4',5-hexachlorobiphenyl co-treated with 2,4,5,2',4',5'-hexachlorobiphenyl co-treated with PCB 180] results in increased expression of DNMT3B mRNA (PMID 25510870)
- [2,4,4'-trichlorobiphenyl co-treated with 2,5,2',5'-tetrachlorobiphenyl co-treated with 2,4,5,2',5'-pentachlorobiphenyl co-treated with 2,2',3',4,4',5-hexachlorobiphenyl co-treated with 2,4,5,2',4',5'-hexachlorobiphenyl co-treated with PCB 180] results in decreased expression of DNMT3L mRNA (PMID 25510870)
- [2,4,4'-trichlorobiphenyl co-treated with 2,5,2',5'-tetrachlorobiphenyl co-treated with 2,4,5,2',5'-pentachlorobiphenyl co-treated with 2,2',3',4,4',5-hexachlorobiphenyl co-treated with 2,4,5,2',4',5'-hexachlorobiphenyl co-treated with PCB 180] results in increased expression of DOCK11 mRNA (PMID 25510870)
- [2,4,4'-trichlorobiphenyl co-treated with 2,5,2',5'-tetrachlorobiphenyl co-treated with 2,4,5,2',5'-pentachlorobiphenyl co-treated with 2,2',3',4,4',5-hexachlorobiphenyl co-treated with 2,4,5,2',4',5'-hexachlorobiphenyl co-treated with PCB 180] results in increased expression of DOCK7 mRNA (PMID 25510870)
- [2,4,4'-trichlorobiphenyl co-treated with 2,5,2',5'-tetrachlorobiphenyl co-treated with 2,4,5,2',5'-pentachlorobiphenyl co-treated with 2,2',3',4,4',5-hexachlorobiphenyl co-treated with 2,4,5,2',4',5'-hexachlorobiphenyl co-treated with PCB 180] results in decreased expression of DOK3 mRNA (PMID 25510870)
- [2,4,4'-trichlorobiphenyl co-treated with 2,5,2',5'-tetrachlorobiphenyl co-treated with 2,4,5,2',5'-pentachlorobiphenyl co-treated with 2,2',3',4,4',5-hexachlorobiphenyl co-treated with 2,4,5,2',4',5'-hexachlorobiphenyl co-treated with PCB 180] results in decreased expression of DOK6 mRNA (PMID 25510870)
- [2,4,4'-trichlorobiphenyl co-treated with 2,5,2',5'-tetrachlorobiphenyl co-treated with 2,4,5,2',5'-pentachlorobiphenyl co-treated with 2,2',3',4,4',5-hexachlorobiphenyl co-treated with 2,4,5,2',4',5'-hexachlorobiphenyl co-treated with PCB 180] results in increased expression of DPH5 mRNA (PMID 25510870)
- [2,4,4'-trichlorobiphenyl co-treated with 2,5,2',5'-tetrachlorobiphenyl co-treated with 2,4,5,2',5'-pentachlorobiphenyl co-treated with 2,2',3',4,4',5-hexachlorobiphenyl co-treated with 2,4,5,2',4',5'-hexachlorobiphenyl co-treated with PCB 180] results in decreased expression of DPP10 mRNA (PMID 25510870)
- [2,4,4'-trichlorobiphenyl co-treated with 2,5,2',5'-tetrachlorobiphenyl co-treated with 2,4,5,2',5'-pentachlorobiphenyl co-treated with 2,2',3',4,4',5-hexachlorobiphenyl co-treated with 2,4,5,2',4',5'-hexachlorobiphenyl co-treated with PCB 180] results in decreased expression of DPPA1 mRNA (PMID 25510870)
- [2,4,4'-trichlorobiphenyl co-treated with 2,5,2',5'-tetrachlorobiphenyl co-treated with 2,4,5,2',5'-pentachlorobiphenyl co-treated with 2,2',3',4,4',5-hexachlorobiphenyl co-treated with 2,4,5,2',4',5'-hexachlorobiphenyl co-treated with PCB 180] results in increased expression of DRAXIN mRNA (PMID 25510870)
- [2,4,4'-trichlorobiphenyl co-treated with 2,5,2',5'-tetrachlorobiphenyl co-treated with 2,4,5,2',5'-pentachlorobiphenyl co-treated with 2,2',3',4,4',5-hexachlorobiphenyl co-treated with 2,4,5,2',4',5'-hexachlorobiphenyl co-treated with PCB 180] results in decreased expression of DRC3 mRNA (PMID 25510870)
- [2,4,4'-trichlorobiphenyl co-treated with 2,5,2',5'-tetrachlorobiphenyl co-treated with 2,4,5,2',5'-pentachlorobiphenyl co-treated with 2,2',3',4,4',5-hexachlorobiphenyl co-treated with 2,4,5,2',4',5'-hexachlorobiphenyl co-treated with PCB 180] results in increased expression of DSCAML1 mRNA (PMID 25510870)
- [2,4,4'-trichlorobiphenyl co-treated with 2,5,2',5'-tetrachlorobiphenyl co-treated with 2,4,5,2',5'-pentachlorobiphenyl co-treated with 2,2',3',4,4',5-hexachlorobiphenyl co-treated with 2,4,5,2',4',5'-hexachlorobiphenyl co-treated with PCB 180] results in increased expression of DSCC1 mRNA (PMID 25510870)
- [2,4,4'-trichlorobiphenyl co-treated with 2,5,2',5'-tetrachlorobiphenyl co-treated with 2,4,5,2',5'-pentachlorobiphenyl co-treated with 2,2',3',4,4',5-hexachlorobiphenyl co-treated with 2,4,5,2',4',5'-hexachlorobiphenyl co-treated with PCB 180] results in decreased expression of DTNA mRNA (PMID 25510870)
- [2,4,4'-trichlorobiphenyl co-treated with 2,5,2',5'-tetrachlorobiphenyl co-treated with 2,4,5,2',5'-pentachlorobiphenyl co-treated with 2,2',3',4,4',5-hexachlorobiphenyl co-treated with 2,4,5,2',4',5'-hexachlorobiphenyl co-treated with PCB 180] results in decreased expression of DTNB mRNA (PMID 25510870)
- [2,4,4'-trichlorobiphenyl co-treated with 2,5,2',5'-tetrachlorobiphenyl co-treated with 2,4,5,2',5'-pentachlorobiphenyl co-treated with 2,2',3',4,4',5-hexachlorobiphenyl co-treated with 2,4,5,2',4',5'-hexachlorobiphenyl co-treated with PCB 180] results in increased expression of DUSP14 mRNA (PMID 25510870)
- [2,4,4'-trichlorobiphenyl co-treated with 2,5,2',5'-tetrachlorobiphenyl co-treated with 2,4,5,2',5'-pentachlorobiphenyl co-treated with 2,2',3',4,4',5-hexachlorobiphenyl co-treated with 2,4,5,2',4',5'-hexachlorobiphenyl co-treated with PCB 180] results in decreased expression of DUSP19 mRNA (PMID 25510870)
- [2,4,4'-trichlorobiphenyl co-treated with 2,5,2',5'-tetrachlorobiphenyl co-treated with 2,4,5,2',5'-pentachlorobiphenyl co-treated with 2,2',3',4,4',5-hexachlorobiphenyl co-treated with 2,4,5,2',4',5'-hexachlorobiphenyl co-treated with PCB 180] results in decreased expression of DVL3 mRNA (PMID 25510870)
- [2,4,4'-trichlorobiphenyl co-treated with 2,5,2',5'-tetrachlorobiphenyl co-treated with 2,4,5,2',5'-pentachlorobiphenyl co-treated with 2,2',3',4,4',5-hexachlorobiphenyl co-treated with 2,4,5,2',4',5'-hexachlorobiphenyl co-treated with PCB 180] results in increased expression of DXERTD223E mRNA (PMID 25510870)
- [2,4,4'-trichlorobiphenyl co-treated with 2,5,2',5'-tetrachlorobiphenyl co-treated with 2,4,5,2',5'-pentachlorobiphenyl co-treated with 2,2',3',4,4',5-hexachlorobiphenyl co-treated with 2,4,5,2',4',5'-hexachlorobiphenyl co-treated with PCB 180] results in decreased expression of DYNLT1C mRNA (PMID 25510870)
- [2,4,4'-trichlorobiphenyl co-treated with 2,5,2',5'-tetrachlorobiphenyl co-treated with 2,4,5,2',5'-pentachlorobiphenyl co-treated with 2,2',3',4,4',5-hexachlorobiphenyl co-treated with 2,4,5,2',4',5'-hexachlorobiphenyl co-treated with PCB 180] results in increased expression of DYRK2 mRNA (PMID 25510870)
- 2,4,5,2',4',5'-hexachlorobiphenyl promotes the reaction [Tetrachlorodibenzodioxin results in increased expression of DYSF mRNA] (PMID 21851831)
- Tetrachlorodibenzodioxin promotes the reaction [2,4,5,2',4',5'-hexachlorobiphenyl results in increased expression of DYSF mRNA] (PMID 21851831)
- [2,4,4'-trichlorobiphenyl co-treated with 2,5,2',5'-tetrachlorobiphenyl co-treated with 2,4,5,2',5'-pentachlorobiphenyl co-treated with 2,2',3',4,4',5-hexachlorobiphenyl co-treated with 2,4,5,2',4',5'-hexachlorobiphenyl co-treated with PCB 180] results in increased expression of E2F2 mRNA (PMID 25510870)
- [2,4,4'-trichlorobiphenyl co-treated with 2,5,2',5'-tetrachlorobiphenyl co-treated with 2,4,5,2',5'-pentachlorobiphenyl co-treated with 2,2',3',4,4',5-hexachlorobiphenyl co-treated with 2,4,5,2',4',5'-hexachlorobiphenyl co-treated with PCB 180] results in increased expression of E2F7 mRNA (PMID 25510870)
- [2,4,4'-trichlorobiphenyl co-treated with 2,5,2',5'-tetrachlorobiphenyl co-treated with 2,4,5,2',5'-pentachlorobiphenyl co-treated with 2,2',3',4,4',5-hexachlorobiphenyl co-treated with 2,4,5,2',4',5'-hexachlorobiphenyl co-treated with PCB 180] results in increased expression of E2F8 mRNA (PMID 25510870)
- [2,4,4'-trichlorobiphenyl co-treated with 2,5,2',5'-tetrachlorobiphenyl co-treated with 2,4,5,2',5'-pentachlorobiphenyl co-treated with 2,2',3',4,4',5-hexachlorobiphenyl co-treated with 2,4,5,2',4',5'-hexachlorobiphenyl co-treated with PCB 180] results in increased expression of EBF1 mRNA (PMID 25510870)
- [2,4,4'-trichlorobiphenyl co-treated with 2,5,2',5'-tetrachlorobiphenyl co-treated with 2,4,5,2',5'-pentachlorobiphenyl co-treated with 2,2',3',4,4',5-hexachlorobiphenyl co-treated with 2,4,5,2',4',5'-hexachlorobiphenyl co-treated with PCB 180] results in increased expression of EBF2 mRNA (PMID 25510870)
- [2,4,4'-trichlorobiphenyl co-treated with 2,5,2',5'-tetrachlorobiphenyl co-treated with 2,4,5,2',5'-pentachlorobiphenyl co-treated with 2,2',3',4,4',5-hexachlorobiphenyl co-treated with 2,4,5,2',4',5'-hexachlorobiphenyl co-treated with PCB 180] results in increased expression of EBF3 mRNA (PMID 25510870)
- [Tetrachlorodibenzodioxin co-treated with 2,4,5,2',4',5'-hexachlorobiphenyl co-treated with Diethylhexyl Phthalate co-treated with bisphenol A] results in decreased expression of EBP mRNA (PMID 28433925)
- [Tetrachlorodibenzodioxin co-treated with 2,4,5,2',4',5'-hexachlorobiphenyl co-treated with Diethylhexyl Phthalate co-treated with bisphenol A] results in increased expression of ECI2 mRNA (PMID 28433925)
- [Tetrachlorodibenzodioxin co-treated with 2,4,5,2',4',5'-hexachlorobiphenyl co-treated with Diethylhexyl Phthalate co-treated with bisphenol A] results in increased expression of ECI3 mRNA (PMID 28433925)
- [2,4,4'-trichlorobiphenyl co-treated with 2,5,2',5'-tetrachlorobiphenyl co-treated with 2,4,5,2',5'-pentachlorobiphenyl co-treated with 2,2',3',4,4',5-hexachlorobiphenyl co-treated with 2,4,5,2',4',5'-hexachlorobiphenyl co-treated with PCB 180] results in increased expression of ECT2 mRNA (PMID 25510870)
- [2,4,4'-trichlorobiphenyl co-treated with 2,5,2',5'-tetrachlorobiphenyl co-treated with 2,4,5,2',5'-pentachlorobiphenyl co-treated with 2,2',3',4,4',5-hexachlorobiphenyl co-treated with 2,4,5,2',4',5'-hexachlorobiphenyl co-treated with PCB 180] results in decreased expression of EEF2K mRNA (PMID 25510870)
- [2,4,4'-trichlorobiphenyl co-treated with 2,5,2',5'-tetrachlorobiphenyl co-treated with 2,4,5,2',5'-pentachlorobiphenyl co-treated with 2,2',3',4,4',5-hexachlorobiphenyl co-treated with 2,4,5,2',4',5'-hexachlorobiphenyl co-treated with PCB 180] results in increased expression of EFCAB11 mRNA (PMID 25510870)
- [2,4,4'-trichlorobiphenyl co-treated with 2,5,2',5'-tetrachlorobiphenyl co-treated with 2,4,5,2',5'-pentachlorobiphenyl co-treated with 2,2',3',4,4',5-hexachlorobiphenyl co-treated with 2,4,5,2',4',5'-hexachlorobiphenyl co-treated with PCB 180] results in decreased expression of EFNA3 mRNA (PMID 25510870)
- [2,4,4'-trichlorobiphenyl co-treated with 2,5,2',5'-tetrachlorobiphenyl co-treated with 2,4,5,2',5'-pentachlorobiphenyl co-treated with 2,2',3',4,4',5-hexachlorobiphenyl co-treated with 2,4,5,2',4',5'-hexachlorobiphenyl co-treated with PCB 180] results in increased expression of EGF mRNA (PMID 25510870)
- [2,4,4'-trichlorobiphenyl co-treated with 2,5,2',5'-tetrachlorobiphenyl co-treated with 2,4,5,2',5'-pentachlorobiphenyl co-treated with 2,2',3',4,4',5-hexachlorobiphenyl co-treated with 2,4,5,2',4',5'-hexachlorobiphenyl co-treated with PCB 180] results in increased expression of EIF4EBP3 mRNA (PMID 25510870)
- [2,4,4'-trichlorobiphenyl co-treated with 2,5,2',5'-tetrachlorobiphenyl co-treated with 2,4,5,2',5'-pentachlorobiphenyl co-treated with 2,2',3',4,4',5-hexachlorobiphenyl co-treated with 2,4,5,2',4',5'-hexachlorobiphenyl co-treated with PCB 180] results in increased expression of ELAVL2 mRNA (PMID 25510870)
- [2,4,4'-trichlorobiphenyl co-treated with 2,5,2',5'-tetrachlorobiphenyl co-treated with 2,4,5,2',5'-pentachlorobiphenyl co-treated with 2,2',3',4,4',5-hexachlorobiphenyl co-treated with 2,4,5,2',4',5'-hexachlorobiphenyl co-treated with PCB 180] results in decreased expression of ELF4 mRNA (PMID 25510870)
- [2,4,4'-trichlorobiphenyl co-treated with 2,5,2',5'-tetrachlorobiphenyl co-treated with 2,4,5,2',5'-pentachlorobiphenyl co-treated with 2,2',3',4,4',5-hexachlorobiphenyl co-treated with 2,4,5,2',4',5'-hexachlorobiphenyl co-treated with PCB 180] results in decreased expression of ELK4 mRNA (PMID 25510870)
- [2,4,4'-trichlorobiphenyl co-treated with 2,5,2',5'-tetrachlorobiphenyl co-treated with 2,4,5,2',5'-pentachlorobiphenyl co-treated with 2,2',3',4,4',5-hexachlorobiphenyl co-treated with 2,4,5,2',4',5'-hexachlorobiphenyl co-treated with PCB 180] results in increased expression of ELL3 mRNA (PMID 25510870)
- [2,4,4'-trichlorobiphenyl co-treated with 2,5,2',5'-tetrachlorobiphenyl co-treated with 2,4,5,2',5'-pentachlorobiphenyl co-treated with 2,2',3',4,4',5-hexachlorobiphenyl co-treated with 2,4,5,2',4',5'-hexachlorobiphenyl co-treated with PCB 180] results in decreased expression of ELMO3 mRNA (PMID 25510870)
- 2,4,5,2',4',5'-hexachlorobiphenyl promotes the reaction [Tetrachlorodibenzodioxin results in decreased expression of ELOVL6 mRNA] (PMID 21851831)
- Tetrachlorodibenzodioxin promotes the reaction [2,4,5,2',4',5'-hexachlorobiphenyl results in decreased expression of ELOVL6 mRNA] (PMID 21851831)
- [2,4,4'-trichlorobiphenyl co-treated with 2,5,2',5'-tetrachlorobiphenyl co-treated with 2,4,5,2',5'-pentachlorobiphenyl co-treated with 2,2',3',4,4',5-hexachlorobiphenyl co-treated with 2,4,5,2',4',5'-hexachlorobiphenyl co-treated with PCB 180] results in increased expression of ENC1 mRNA (PMID 25510870)
- [2,4,4'-trichlorobiphenyl co-treated with 2,5,2',5'-tetrachlorobiphenyl co-treated with 2,4,5,2',5'-pentachlorobiphenyl co-treated with 2,2',3',4,4',5-hexachlorobiphenyl co-treated with 2,4,5,2',4',5'-hexachlorobiphenyl co-treated with PCB 180] results in decreased expression of ENO2 mRNA (PMID 25510870)
- [2,4,4'-trichlorobiphenyl co-treated with 2,5,2',5'-tetrachlorobiphenyl co-treated with 2,4,5,2',5'-pentachlorobiphenyl co-treated with 2,2',3',4,4',5-hexachlorobiphenyl co-treated with 2,4,5,2',4',5'-hexachlorobiphenyl co-treated with PCB 180] results in decreased expression of ENPP2 mRNA (PMID 25510870)
- [2,4,4'-trichlorobiphenyl co-treated with 2,5,2',5'-tetrachlorobiphenyl co-treated with 2,4,5,2',5'-pentachlorobiphenyl co-treated with 2,2',3',4,4',5-hexachlorobiphenyl co-treated with 2,4,5,2',4',5'-hexachlorobiphenyl co-treated with PCB 180] results in decreased expression of ENTPD4 mRNA (PMID 25510870)
- [2,4,4'-trichlorobiphenyl co-treated with 2,5,2',5'-tetrachlorobiphenyl co-treated with 2,4,5,2',5'-pentachlorobiphenyl co-treated with 2,2',3',4,4',5-hexachlorobiphenyl co-treated with 2,4,5,2',4',5'-hexachlorobiphenyl co-treated with PCB 180] results in increased expression of EOMES mRNA (PMID 25510870)
- [2,4,4'-trichlorobiphenyl co-treated with 2,5,2',5'-tetrachlorobiphenyl co-treated with 2,4,5,2',5'-pentachlorobiphenyl co-treated with 2,2',3',4,4',5-hexachlorobiphenyl co-treated with 2,4,5,2',4',5'-hexachlorobiphenyl co-treated with PCB 180] results in increased expression of EP400 mRNA (PMID 25510870)
- [2,4,4'-trichlorobiphenyl co-treated with 2,5,2',5'-tetrachlorobiphenyl co-treated with 2,4,5,2',5'-pentachlorobiphenyl co-treated with 2,2',3',4,4',5-hexachlorobiphenyl co-treated with 2,4,5,2',4',5'-hexachlorobiphenyl co-treated with PCB 180] results in decreased expression of EPB41L5 mRNA (PMID 25510870)
- [NR1I2 protein affects the susceptibility to 2,4,5,2',4',5'-hexachlorobiphenyl] which affects the expression of EPB42 mRNA (PMID 32352317)
- [2,4,4'-trichlorobiphenyl co-treated with 2,5,2',5'-tetrachlorobiphenyl co-treated with 2,4,5,2',5'-pentachlorobiphenyl co-treated with 2,2',3',4,4',5-hexachlorobiphenyl co-treated with 2,4,5,2',4',5'-hexachlorobiphenyl co-treated with PCB 180] results in decreased expression of EPHA5 mRNA (PMID 25510870)
- [Tetrachlorodibenzodioxin co-treated with 2,4,5,2',4',5'-hexachlorobiphenyl co-treated with Diethylhexyl Phthalate co-treated with bisphenol A] results in increased expression of EPHX1 mRNA (PMID 28433925)
- [Tetrachlorodibenzodioxin co-treated with 2,4,5,2',4',5'-hexachlorobiphenyl co-treated with Diethylhexyl Phthalate co-treated with bisphenol A] results in increased expression of EPHX2 mRNA (PMID 28433925)
- [2,4,4'-trichlorobiphenyl co-treated with 2,5,2',5'-tetrachlorobiphenyl co-treated with 2,4,5,2',5'-pentachlorobiphenyl co-treated with 2,2',3',4,4',5-hexachlorobiphenyl co-treated with 2,4,5,2',4',5'-hexachlorobiphenyl co-treated with PCB 180] results in decreased expression of EPPIN mRNA (PMID 25510870)
- [2,4,4'-trichlorobiphenyl co-treated with 2,5,2',5'-tetrachlorobiphenyl co-treated with 2,4,5,2',5'-pentachlorobiphenyl co-treated with 2,2',3',4,4',5-hexachlorobiphenyl co-treated with 2,4,5,2',4',5'-hexachlorobiphenyl co-treated with PCB 180] results in decreased expression of EPS8L2 mRNA (PMID 25510870)
- [2,4,4'-trichlorobiphenyl co-treated with 2,5,2',5'-tetrachlorobiphenyl co-treated with 2,4,5,2',5'-pentachlorobiphenyl co-treated with 2,2',3',4,4',5-hexachlorobiphenyl co-treated with 2,4,5,2',4',5'-hexachlorobiphenyl co-treated with PCB 180] results in increased expression of ERCC6L mRNA (PMID 25510870)
- [2,4,4'-trichlorobiphenyl co-treated with 2,5,2',5'-tetrachlorobiphenyl co-treated with 2,4,5,2',5'-pentachlorobiphenyl co-treated with 2,2',3',4,4',5-hexachlorobiphenyl co-treated with 2,4,5,2',4',5'-hexachlorobiphenyl co-treated with PCB 180] results in increased expression of ERI1 mRNA (PMID 25510870)
- [2,4,4'-trichlorobiphenyl co-treated with 2,5,2',5'-tetrachlorobiphenyl co-treated with 2,4,5,2',5'-pentachlorobiphenyl co-treated with 2,2',3',4,4',5-hexachlorobiphenyl co-treated with 2,4,5,2',4',5'-hexachlorobiphenyl co-treated with PCB 180] results in decreased expression of ERI2 mRNA (PMID 25510870)
- [2,4,4'-trichlorobiphenyl co-treated with 2,5,2',5'-tetrachlorobiphenyl co-treated with 2,4,5,2',5'-pentachlorobiphenyl co-treated with 2,2',3',4,4',5-hexachlorobiphenyl co-treated with 2,4,5,2',4',5'-hexachlorobiphenyl co-treated with PCB 180] results in decreased expression of ESCO1 mRNA (PMID 25510870)
- [2,4,4'-trichlorobiphenyl co-treated with 2,5,2',5'-tetrachlorobiphenyl co-treated with 2,4,5,2',5'-pentachlorobiphenyl co-treated with 2,2',3',4,4',5-hexachlorobiphenyl co-treated with 2,4,5,2',4',5'-hexachlorobiphenyl co-treated with PCB 180] results in increased expression of ESCO2 mRNA (PMID 25510870)
- [2,4,4'-trichlorobiphenyl co-treated with 2,5,2',5'-tetrachlorobiphenyl co-treated with 2,4,5,2',5'-pentachlorobiphenyl co-treated with 2,2',3',4,4',5-hexachlorobiphenyl co-treated with 2,4,5,2',4',5'-hexachlorobiphenyl co-treated with PCB 180] results in increased expression of ESPL1 mRNA (PMID 25510870)
- [bisphenol A co-treated with Tetrachlorodibenzodioxin co-treated with 2,4,5,2',4',5'-hexachlorobiphenyl co-treated with Diethylhexyl Phthalate] affects the reaction [[Dietary Fats co-treated with Sucrose] affects the expression of ESR1 protein] (PMID 25909471)
- [Dietary Sucrose co-treated with Dietary Fats co-treated with bisphenol A co-treated with Diethylhexyl Phthalate co-treated with Tetrachlorodibenzodioxin co-treated with 2,4,5,2',4',5'-hexachlorobiphenyl] affects the expression of ESR1 mRNA (PMID 30722647)
- [Tetrachlorodibenzodioxin co-treated with 2,4,5,2',4',5'-hexachlorobiphenyl co-treated with Diethylhexyl Phthalate co-treated with bisphenol A co-treated with Dietary Fats co-treated with Dietary Sucrose] results in decreased expression of ESR1 mRNA (PMID 32784060)
- [Tetrachlorodibenzodioxin co-treated with 2,4,5,2',4',5'-hexachlorobiphenyl co-treated with Diethylhexyl Phthalate co-treated with bisphenol A] results in increased expression of ESR1 mRNA (PMID 29175711)
- [Tetrachlorodibenzodioxin co-treated with bisphenol A co-treated with 2,4,5,2',4',5'-hexachlorobiphenyl co-treated with Diethylhexyl Phthalate co-treated with Dietary Fats] results in increased expression of ESR1 mRNA (PMID 23756648)
- [Tetrachlorodibenzodioxin co-treated with bisphenol A co-treated with 2,4,5,2',4',5'-hexachlorobiphenyl co-treated with Diethylhexyl Phthalate] inhibits the reaction [Dietary Fats results in increased expression of ESR1 mRNA] (PMID 23756648)
- [Tetrachlorodibenzodioxin co-treated with bisphenol A co-treated with 2,4,5,2',4',5'-hexachlorobiphenyl co-treated with Diethylhexyl Phthalate] inhibits the reaction [Dietary Fats results in increased expression of ESR1 protein] (PMID 23756648)
- [Tetrachlorodibenzodioxin co-treated with 2,4,5,2',4',5'-hexachlorobiphenyl co-treated with Diethylhexyl Phthalate co-treated with bisphenol A co-treated with Dietary Fats co-treated with Dietary Sucrose] results in decreased expression of ESR2 mRNA (PMID 32784060)
- [Tetrachlorodibenzodioxin co-treated with 2,4,5,2',4',5'-hexachlorobiphenyl co-treated with Diethylhexyl Phthalate co-treated with bisphenol A] results in decreased expression of ESR2 mRNA (PMID 32784060)
- [Tetrachlorodibenzodioxin co-treated with 2,4,5,2',4',5'-hexachlorobiphenyl co-treated with Diethylhexyl Phthalate co-treated with bisphenol A] results in increased expression of ESRRA mRNA (PMID 28433925)
- [2,4,4'-trichlorobiphenyl co-treated with 2,5,2',5'-tetrachlorobiphenyl co-treated with 2,4,5,2',5'-pentachlorobiphenyl co-treated with 2,2',3',4,4',5-hexachlorobiphenyl co-treated with 2,4,5,2',4',5'-hexachlorobiphenyl co-treated with PCB 180] results in decreased expression of ESRRB mRNA (PMID 25510870)
